SynGO synapse annotation of Ap2m1
GO-CAM causal activity model. Organism: Rattus norvegicus.
Rationale: In figure 2 The authors prepare synaptosomes (nerve terminals) that they treat with GTPgammaS to trap endocytic vesicles. They then use immunogold with an antibody against AP-2 alpha adaptin to demonstrate the protein at endocytic sites. 04/10/2018 Pim The AP-2 adaptin is used a P_ref (reference protein) for protein complex based NAS annotation: rule: NAS_CPLX_1 rationale: The AP2 clathrin adapter is generally accepted to be a heterotetramer with subunit composition (AP2A1 OR AP2A2), AP2M1, AP2B1, AP2S1. Note that two gene paralogs are known for the alpha subunit (AP2A). Using an antibody against the AP2A subunit the AP2 complex is shown to be localized to the 'extrinsic component of presynaptic endocytic zone membrane (GO:0098894)'. Transfer of this annotation to the obligatory AP2M1, AP2B1 and AP2S1 subunitsis trivial based on the established protein composition of the AP2 complex. P_ref CC: [rat Ap2a1 OR rat Ap2a2] SynGO ID 2541 (PMID:8682861, immunoEM) Note: this annotation was not accepted since data was not specific at gene paralog level. P_inf CC: [AP2M1_MOUSE] SynGO ID 3935 (PMID:25211037, proteomics) Complex membership: AP2M1 protein is a fixed member of the AP2 clathrin adapter: - Shown in crystal structure (PMID:26960121, see Fig.1+2). Literal excerpt: "AP2 is a large (300kDa) heterotetrameric complex comprising large α and β2 subunits, a medium μ2 subunit and a small σ2 subunit.". Experimental description: From the methods, "Synaptosomal fractions (P2) were prepared from rat brain homogenates as described (Huttner et al., 1983)".
Gene products: Ap2m1

Annotated activities:
1. activity of Ap2m1 [author statement without traceable support, electron microscopy, immunodetection assay: PMID 8682861]
   occurs in: extrinsic component of presynaptic endocytic zone membrane (part of brain) [PMID 8682861]